A logical model

Compartments: extracellular; cytosol

Species
- exogen_BMP2_I [extracellular]: symbol S_6; fixed. Bmp2 derived from neighboring tissue
- Fgf8 [cytosol]: symbol S_1; initial 0; levels 0-1. Fibroblast growth factor 8 Gene Name: FGF8 UniProt ID: P55075 Gene ID: 2253 SHF transcription factor
- Nkx2.5  [cytosol]: symbol S_2; initial 0; levels 0-1. Homeobox protein Nkx-2.5 Gene Name: NKX2-5 UniProt ID: P52952 Gene ID: 1482 transcription factor
- exogen_CanWnt_I [cytosol]: symbol S_3; initial 0; levels 0-1. Canonical Wnt derived from neighboring tissue
- Foxc1.2 [cytosol]: symbol S_4; initial 0; levels 0-1. This node represents Foxc1 and Foxc2. Forkhead box protein C1/ Forkhead box protein C2 SHF transcription factor Gene Name: FOXC1/FOXC2 UniProt ID: Q12948/Q99958 Gene ID: 2296/2303
- Isl1 [cytosol]: symbol S_5; initial 0; levels 0-1. Insulin gene enhancer protein ISL-1 SHF transcription factor Gene Name: ISL1 UniProt ID: P61371 Gene ID: 3670
- exogen_CanWnt_II [cytosol]: symbol S_7; initial 0; levels 0-1. Time delay of canonical Wnt derived from neighboring tissue
- Mesp1  [cytosol]: symbol S_8; initial 0; levels 0-1. This node representsMesp1 and Mesp2. Gene Name: MESP1/MESP2 UniProt ID: Q9BRJ9/Q0VG99 Mesoderm posterior protein 1/ Mesoderm posterior protein 2 Gene ID: 55897/145873 transcription factor
- exogen_BMP2_II [cytosol]: symbol S_9; initial 0; levels 0-1. Time delay of Bmp2 derived from neighboring tissue
- Tbx1 [cytosol]: symbol S_10; initial 0; levels 0-1. T-box transcription factor TBX1 Gene Name: TBX1 UniProt ID: O43435 Gene ID: 6899 SHF transcription factor
- GATAs [cytosol]: symbol S_11; initial 0; levels 0-1. This node represents GATA4, GATA5, and GATA6. Transcription factor GATA-4/ Transcription factor GATA-5/Transcription factor GATA-6 Gene Name: GATA4/GATA5/GATA6 UniProt ID: P43694/Q9BWX5/Q92908 Gene ID: 14463/140628/2627
- Tbx5 [cytosol]: symbol S_12; initial 0; levels 0-1. T-box transcription factor TBX5 Gene Name: TBX5 UniProt ID: Q99593 Gene ID: 6910 FHF transcription factor
- Bmp2 [cytosol]: symbol S_13; initial 0; levels 0-1. Gene Name: BMP2 Bone morphogenetic protein 2 UniProt ID: P12643 Gene ID: 650 Signaling factor
- Dkk1 [cytosol]: symbol S_14; initial 0; levels 0-1. Dickkopf-related protein 1 Gene Name: DKK1 UniProt ID: O94907 Gene ID: 22943 Signaling factor
- canWnt [cytosol]: symbol S_15; initial 0; levels 0-1. canonical Wnt signaling

Logical rules
- Fgf8 [cytosol]: level 1 if S_10 = 1 and not (S_8 = 1) or S_4 = 1 and not (S_8 = 1); otherwise 0
   inputs: Mesp1  [cytosol] (inhibits), Tbx1 [cytosol] (activates), Foxc1.2 [cytosol] (activates)
   Mesp1 inhibits Fgf8. Tbx1 activates Fgf8. Foxc1.2 activates Fgf8.
- Nkx2.5  [cytosol]: level 1 if S_10 = 1 or S_12 = 1 or S_11 = 1 and S_13 = 1 or S_8 = 1 and S_14 = 1 or S_5 = 1 and S_11 = 1; otherwise 0
   inputs: Mesp1  [cytosol] (activates), Tbx1 [cytosol] (activates), GATAs [cytosol] (activates), Isl1 [cytosol] (activates), Bmp2 [cytosol] (activates), Tbx5 [cytosol] (activates), Dkk1 [cytosol] (activates)
   Bmp2 in conjunction with GATAs activates Nkx2.5. IsI1 in conjunction with GATAs activates Nkx2.5. Tbx5 activates Nkx2.5. Mesp1 in conjunction with DKK1 activates Nkx2.5. Tbx1 activates Nkx2.5.
- exogen_CanWnt_I [cytosol]: level 1 if S_3 = 1; otherwise 0
   inputs: exogen_CanWnt_I [cytosol] (activates)
   exogen_CanWnt_1 positively regulates itself.
- Foxc1.2 [cytosol]: level 1 if S_15 = 1 and S_7 = 1; otherwise 0
   inputs: canWnt [cytosol] (activates), exogen_CanWnt_II [cytosol] (activates)
   canWnt with exogen_CanWnt activates Foxc1.2.
- Isl1 [cytosol]: level 1 if S_15 = 1 and S_7 = 1 or S_8 = 1 or S_10 = 1 or S_1 = 1; otherwise 0
   inputs: Fgf8 [cytosol] (activates), Mesp1  [cytosol] (activates), canWnt [cytosol] (activates), Tbx1 [cytosol] (activates), exogen_CanWnt_II [cytosol] (activates)
   Mesp1 activates IsI1. Fgf8 activates IsI1. canWnt in conjunction with exogen_CanWnt activates Isl1. Tbx1 activates IsI1.
- exogen_CanWnt_II [cytosol]: level 1 if S_3 = 1; otherwise 0
   inputs: exogen_CanWnt_I [cytosol] (activates)
   exogen_CanWnt_I activates exogen_CanWnt_II.
- Mesp1  [cytosol]: level 1 if S_15 = 1 and not (S_9 = 1); otherwise 0
   inputs: canWnt [cytosol] (activates), exogen_BMP2_II [cytosol] (inhibits)
   canWnt activates Mesp1. exogen_BMP2_II inhibits Mesp1.
- exogen_BMP2_II [cytosol]: level 1 if S_6 = 1; otherwise 0
   inputs: exogen_BMP2_I [extracellular] (activates)
   exogen_BMP2_I activates exogen_BMP2_II.
- Tbx1 [cytosol]: level 1 if S_4 = 1; otherwise 0
   inputs: Foxc1.2 [cytosol] (activates)
   Foxc1.2 activates Tbx1.
- GATAs [cytosol]: level 1 if S_12 = 1 or S_2 = 1 or S_8 = 1; otherwise 0
   inputs: Nkx2.5  [cytosol] (activates), Mesp1  [cytosol] (activates), Tbx5 [cytosol] (activates)
   Mesp1 activates GATA4. Nkx2.5. activates GATA6. Tbx5 activates GATAs.
- Tbx5 [cytosol]: level 1 if S_12 = 1 and not (S_14 = 1 and not (S_8 = 1) and not (S_12 = 1) or S_15 = 1 or S_10 = 1) or S_8 = 1 and not (S_14 = 1 and not (S_8 = 1) and not (S_12 = 1) or S_15 = 1 or S_10 = 1) or S_2 = 1 and not (S_14 = 1 and not (S_8 = 1) and not (S_12 = 1) or S_15 = 1 or S_10 = 1); otherwise 0
   inputs: Nkx2.5  [cytosol] (activates), Mesp1  [cytosol] (dual effect), canWnt [cytosol] (inhibits), Tbx1 [cytosol] (inhibits), Tbx5 [cytosol] (dual effect), Dkk1 [cytosol] (inhibits)
   Mesp1 activates Tbx5. Tbx1 inhibits Tbx5. Tbx5 activates Tbx5. Dkk1 inhibits Tbx5 when Mesp1 and Tbx5 are inactive. canWnt inhibits Tbx5. Nkx2.5 activates Tbx5.
- Bmp2 [cytosol]: level 1 if S_9 = 1 and not (S_15 = 1); otherwise 0
   inputs: canWnt [cytosol] (inhibits), exogen_BMP2_II [cytosol] (activates)
   canWnt inhibits Bmp2. Bmp2 is activated by exogen_BMP2_II.
- Dkk1 [cytosol]: level 1 if S_15 = 1 and not (S_9 = 1) or S_8 = 1; otherwise 0
   inputs: Mesp1  [cytosol] (activates), canWnt [cytosol] (activates), exogen_BMP2_II [cytosol] (inhibits)
   Mesp1 activates Dkk1. exogen_BMP_II inhibits Dkk1. canWnt activates Dkk1.
- canWnt [cytosol]: level 1 if S_7 = 1; otherwise 0
   inputs: exogen_CanWnt_II [cytosol] (activates)
   canWnt is activated by exogen_CanWnt_II.

This is Predicting Variabilities in Cardiac Gene (SBML model, repository sybila/bn-ck-analysis).

Publication: PMID 26207376

Gene interactions in cells can be represented by gene regulatory networks. A Boolean network models gene interactions according to rules where gene expression is represented by binary values (on / off or {1, 0}). In reality, however, the gene’s state can have multiple values due to biological properties. Furthermore, the noisy nature of the experimental design results in uncertainty about a state of the gene. Here we present a new Boolean network paradigm to allow intermediate values on the interval [0, 1]. As in the Boolean network, fixed points or attractors of such a model correspond to biological phenotypes or states. We use our new extension of the Boolean network paradigm to model gene expression in first and second heart field lineages which are cardiac progenitor cell populations involved in early vertebrate heart development. By this we are able to predict additional biological phenotypes that the Boolean model alone is not able to identify without utilizing additional biological knowledge. The additional phenotypes predicted by the model were confirmed by published biological experiments. Furthermore, the new method predicts gene expression propensities for modelled but yet to be analyzed genes.